Isobutyryl-CoA to Propionyl-CoA Module

Functional roles, each with the reactions it catalyses.

Methylmalonate-semialdehyde dehydrogenase (EC 1.2.1.27)
  rxn00501: NAD + CoA + 3-Oxopropanoate <=> NADH + CO2 + Acetyl-CoA
  rxn00671: NAD + CoA + 3-Oxo-2-methylpropanoate <=> NADH + CO2 + Propionyl-CoA
3-ketoacyl-CoA thiolase [isoleucine degradation] (EC 2.3.1.16)
  rxn00178: 2 Acetyl-CoA <=> CoA + Acetoacetyl-CoA
  rxn00676: Acetyl-CoA + Propionyl-CoA <=> CoA + 2-Methylacetoacetyl-CoA
  rxn00874: Acetyl-CoA + Butyryl-CoA <=> CoA + 3-Oxohexanoyl-CoA
  rxn02680: Acetyl-CoA + Octanoyl-CoA <=> CoA + 3-Oxodecanoyl-CoA
  rxn02804: Acetyl-CoA + Myristoyl-CoA <=> CoA + 3-Oxopalmitoyl-CoA
  rxn03243: Acetyl-CoA + Decanoyl-CoA <=> CoA + 3-Oxododecanoyl-CoA
  rxn03248: Acetyl-CoA + Hexanoyl-CoA <=> CoA + 3-Oxooctanoyl-CoA
  rxn06510: Acetyl-CoA + Lauroyl-CoA <=> CoA + 3-Oxotetradecanoyl-CoA
Enoyl-CoA hydratase [isoleucine degradation] (EC 4.2.1.17)
  rxn01451: NAD + (S)-3-Hydroxybutyryl-CoA <=> NADH + H+ + Acetoacetyl-CoA
  rxn02933: NAD + 2-methyl-3-hydroxy-butyryl-CoA <=> NADH + H+ + 2-Methylacetoacetyl-CoA
  rxn02934: 2-methyl-3-hydroxy-butyryl-CoA <=> H2O + Tiglyl-CoA
  rxn03239: NAD + (S)-3-Hydroxyhexadecanoyl-CoA <=> NADH + H+ + 3-Oxopalmitoyl-CoA
  rxn03242: NAD + (S)-3-Hydroxydodecanoyl-CoA <=> NADH + H+ + 3-Oxododecanoyl-CoA
  rxn03244: NAD + (S)-Hydroxydecanoyl-CoA <=> NADH + H+ + 3-Oxodecanoyl-CoA
  rxn03246: NAD + (S)-Hydroxyoctanoyl-CoA <=> NADH + H+ + 3-Oxooctanoyl-CoA
  rxn03249: NAD + (S)-Hydroxyhexanoyl-CoA <=> NADH + H+ + 3-Oxohexanoyl-CoA
  rxn04750: NAD + (3S)-3-Hydroxyadipyl-CoA <=> NADH + H+ + 3-Oxoadipyl-CoA
  rxn06777: NAD + (S)-3-Hydroxytetradecanoyl-CoA <=> NADH + H+ + 3-Oxotetradecanoyl-CoA
Butyryl-CoA dehydrogenase (EC 1.3.99.2)
  rxn00868: NADH + H+ + Crotonyl-CoA => NAD + Butyryl-CoA
  rxn01923: O2 + 2 Isobutyryl-CoA => 2 H2O + 2 Methacrylyl-CoA
  rxn02268: O2 + 2 2-Methylbutyryl-CoA => 2 H2O + 2 Tiglyl-CoA
Branched-chain acyl-CoA dehydrogenase (EC 1.3.99.12)
  rxn01924: FADH2 + Methacrylyl-CoA => FAD + Isobutyryl-CoA
  rxn02270: FADH2 + Tiglyl-CoA => FAD + 2-Methylbutyryl-CoA
3-hydroxyisobutyrate dehydrogenase (EC 1.1.1.31)
  rxn01480: NAD + 3-Hydroxyisobutyrate <=> NADH + H+ + 3-Oxo-2-methylpropanoate
Enoyl-CoA hydratase [valine degradation] (EC 4.2.1.17)
  rxn02949: H2O + Methacrylyl-CoA <=> (S)-3-Hydroxyisobutyryl-CoA
3-hydroxyisobutyryl-CoA hydrolase (EC 3.1.2.4)
  rxn03433: H2O + (S)-3-Hydroxyisobutyryl-CoA => CoA + H+ + 3-Hydroxyisobutyrate

Class: Carbohydrates > Organic acids